Organism: Vibrio vulnificus CMCP6
Source: RegPrecise 3
Regulator type: Transcription factor
Regulation mode: repressor (activator)
Size: 77 genes in 37 operons
Method: comparative genomics reconstruction; positions are relative to the first gene's start codon

Regulated operons:
- COG3315. Site: AATTGAGATTTATTATCATTA at -55 (score 5.9). Genes: COG3315 (VV1_1167): O-Methyltransferase involved in polyketide biosynthesis.
- vibF-VV20830. Sites: TAATGTTAATGATAATTATTA at -182 (score 4.8); TAATGATAATTATTATCGTTA at -176 (score 5.8); AAATGATAATGATTATTATTA at -8 (score 6.1). Genes: vibF (VV20831): nonribosomal peptide synthetase VibF; VV20830: Non-ribosomal peptide synthetase modules, siderophore biosynthesis # vulnibactin-specific.
- PF10952. Site: ACATGATAATAATTTTCATTT at -56 (score 5.7). Genes: PF10952 (VV1_3101): Protein of unknown function (DUF2753).
- sodA. Site: AGTTGATAATGGTTATCATTA at -58 (score 5.6). Genes: sodA (VV1_1252): Manganese superoxide dismutase (EC 1.15.1.1).
- COG2132. Site: TGTTGAGAATGATTATTAATA at -183 (score 5.2). Genes: COG2132 (VV1_0966): Multicopper oxidase.
- PF11449. Sites: TATTGCGAATAATTCTCACTT at -62 (score 5.5); TAATGATAATCATTCTTATTT at -36 (score 6). Genes: PF11449 (VV1_2889): Predicted manganese transporter, 11 TMS.
- VV21010-fhuC-fhuD-fhuB. Sites: TTATGAAAACAATTCTCATTG at -81 (score 4.8); AAATGAGAATCAATTGTAATA at -75 (score 5.1). Genes: VV21010: Hypothetical protein in aerobactin uptake cluster; fhuC (VV21011): ABC-type cobalamin/Fe3+-siderophores transport system, ATPase component; fhuD (VV21012): ABC-type Fe3+-hydroxamate transport system, periplasmic component; fhuB (VV21013): ABC-type Fe3+-siderophore transport system, permease component.
- hutW-huvX-hutZ. Site: AAATAAGATCAATTATCAATT at -108 (score 5.6). Genes: hutW (VV21615): Radical SAM family protein HutW, similar to coproporphyrinogen III oxidase, oxygen-independent, associated with heme uptake; huvX (VV21616): Putative heme iron utilization protein; hutZ (VV21617): Pyridoxamine 5'-phosphate oxidase-related putative heme iron utilization protein # hutZ.
- PF11932-exbB1-exbB2-exbD2-tonB-VC1543. Site: TAATGCGAATAAATATCATTT at -58 (score 5.7). Genes: PF11932 (VV20364): hypothetical protein; exbB1 (VV20363): Biopolymer transport protein ExbB-related protein; exbB2 (VV20362): TonB system transport protein ExbB2; exbD2 (VV20361): TonB system transport protein ExbD2; tonB (VV20360): Periplasmic protein TonB; VC1543 (VV20359): TPR domain protein, putative component of TonB system.
- vibH. Site: AATTGATAACTATTATCATTG at -79 (score 5.6). Genes: vibH (VV20844): Amide synthase component of siderophore synthetase # Vibriobactin-specific, VibH.
- VV21338. Site: AAATGATAACCATTCTCTTTT at -154 (score 5.5). Genes: VV21338: HTH-type transcription regulator, AraC-family.
- VV20793-VV20794. Sites: AAATGATATAAACTTGCATTT at -95 (score 4.8); ATTTGATAATAATTTTCATTT at -78 (score 5.5). Genes: VV20793: Conserved hypothetical protein; VV20794: ABC transporter, ATP-binding protein.
- VV20839-VC0771-viuB. Site: TAATGATATACATTCTCATTT at -133 (score 5.5). Genes: VV20839: Isochorismate pyruvate-lyase of siderophore biosynthesis # Vulnibactin-specific; VC0771 (VV20838): Isochorismatase (EC 3.3.2.1) of siderophore biosynthesis # Vibriobactin-specific, VibB; viuB (VV20837): Vibriobactin utilization protein ViuB.
- feoA-feoB-feoC. Site: TAATAAAAATATTTCTCATTT at -42 (score 5.5). Genes: feoA (VV1_0149): Ferrous iron transport protein A; feoB (VV1_0148): Ferrous iron transport protein B; feoC (VV1_0147): Ferrous iron transport protein C.
- VC0773-VC0772. Sites: TAATGATAATTATTATCGTTA at -270 (score 5.8); TAATTATTATCGTTAGCATTT at -264 (score 4.7). Genes: VC0773 (VV20835): Isochorismate synthase (EC 5.4.4.2) of siderophore biosynthesis # Vibriobactin-specific; VC0772 (VV20836): 2,3-dihydroxybenzoate-AMP ligase (EC 2.7.7.58) # Vibriobactin-specific, VibE.
- fhuA. Site: AAATGAGAATTACTACCATTA at -47 (score 5.4). Genes: fhuA (VV21337): TonB-dependent outer membrane receptor for iron siderophores.
- VC0074. Site: AACTAAGAATTATTATTATTC at -66 (score 5.2). Genes: VC0074 (VV1_1113): conserved hypothetical protein.
- ppaC. Sites: AAATAAGAATGATTATCATTA at -163 (score 6); AAGTGAGAATTATTCGCAATA at -137 (score 5.5). Genes: ppaC (VV1_2888): Manganese-dependent inorganic pyrophosphatase (EC 3.6.1.1).
- COG3016. Site: TAAAGAGAATTATTCTCATTA at -114 (score 5.5). Genes: COG3016 (VV1_2020): Conserved hypothetical iron-regulated protein.
- VV20841-vctP. Site: AAATGGTAATAATAATCATTT at -113 (score 5.5). Genes: VV20841: Aryl carrier domain; vctP (VV20842): iron(III) ABC transporter, periplasmic iron-compound-binding protein.
- iutA. Sites: AAAAGAAAATAATTCGCATTT at -145 (score 5.3); CAATAATAACAATTCTTATTT at -97 (score 5.3). Genes: iutA (VV21016): Aerobactin siderophore receptor IutA,TonB-dependent.
- VV1_2646-pqiA-pqiB. Site: AAATAGGACTTATTCTCATTA at -23 (score 5). Genes: VV1_2646: ABC-type multidrug transport system, ATPase and permease component; pqiA (VV1_2647): Paraquat-inducible protein A; pqiB (VV1_2648): Paraquat-inducible protein B.
- VCA0575. Site: TAATGATAATTACTATCATTC at -145 (score 5.5). Genes: VCA0575 (VV20277): Transcriptional regulator, LysR family.
- ptrB-hutR-VCA0065-VCA0066-VCA0067. Sites: AATTGATATCTATTCTCATTT at -155 (score 5.8); AAATGATAATTGATGTTATTT at -103 (score 5.3). Genes: ptrB (VV21548): Protease II (EC 3.4.21.83); hutR (VV21549): TonB-dependent heme receptor HutR; VCA0065 (VV21550): Hypothetical with regulatory P domain of a subtilisin-like proprotein convertase; VCA0066 (VV21551): Hypothetical protein in cluster with HutR, VCA0066 homolog; VCA0067 (VV21552): Hypothetical protein in cluster with HutR, VCA0067 homolog.
- nrfB-nfrC-nrfD. Sites: AAATAAGAATTGATGTCATTT at -144 (score 5.2); AATTGAAAATGATTCTTAATT at -76 (score 5.5). Genes: nrfB (VV1_3034): Cytochrome c-type protein NrfB precursor; nfrC (VV1_3033): Putative nitrite reductase, Fe-S protein (NrfC); nrfD (VV1_3032): Putative nitrate reductase, formate dependent (NrfD).
- tonB-hmu-exbB-hmu-exbD-hmu-hmuT-hmuU-hmuV. Site: AATTGATAATTGATCTTATTT at -115 (score 5.6). Genes: tonB-hmu (VV21614): Periplasmic protein TonB involved in hemin uptake; exbB-hmu (VV21613): TonB system transport protein ExbB involved in hemin uptake; exbD-hmu (VV21612): TonB system transport protein ExbD involved in hemin uptake; hmuT (VV21611): Hemin ABC transporter, periplasmic hemin-binding protein; hmuU (VV21610): Hemin ABC transporter, permease component; hmuV (VV21609): Hemin ABC transporter, ATP-binding subunit.
- irpA. Site: AAATAAGAATAATTAGCACTA at -38 (score 5.5). Genes: irpA (VV1_2968): Iron-regulated protein A precursor.
- VV21178-VV21177-VCA0003. Sites: AAATGATAATAATTATCATTA at -41 (score 6.4); TGATAATAATTATCATTATAT at -38 (score 4.4). Genes: VV21178: ABC-type dipeptide/oligopeptide/nickel transport system, ATPase component; VV21177: ABC-type oligopeptide transport system, ATPase component; VCA0003 (VV21176): Conesrved hypothetical protein.
- fbpA-fbpA-fbpB-fbpC. Site: TACTGATAAACGTTATCATTA at -42 (score 5.2). Genes: fbpA (VV1_1660): Ferric iron ABC transporter, iron-binding protein; fbpA (VV1_1661): Ferric iron ABC transporter, iron-binding protein; fbpB (VV1_1662): Ferric iron ABC transporter, permease protein; fbpC (VV1_1663): Ferric iron ABC transporter, ATP-binding protein.
- VC0774. Sites: AAATGCTAACGATAATAATTA at -128 (score 4.7); TAACGATAATAATTATCATTA at -122 (score 5.8). Genes: VC0774 (VV20834): 2,3-dihydro-2,3-dihydroxybenzoate dehydrogenase (EC 1.3.1.28) # Vibriobactin-specific, VibA.
- viuA. Site: AAATGAGAATGCTTTACATTT at -299 (score 5). Genes: viuA (VV20843): Ferric aerobactin receptor, TonB-dependent.
- torS. Site: CAATAATATTCATTCTCATTA at -49 (score 5.2). Genes: torS (VV21555): Methyl-accepting chemotaxis protein.
- VV21506. Site: AATTGATATTCATTCTCATTT at -79 (score 5.9). Genes: VV21506: hypothetical protein.
- bfd-bfr. Site: TAATGATAATGATTATCTATT at -57 (score 5.5). Genes: bfd (VV1_1340): Bacterioferritin-associated ferredoxin; bfr (VV1_1341): Bacterioferritin.
- VCA0743. Site: TATCAATAATAATTCTCATTC at -336 (score 5.1). Genes: VCA0743 (VV20115): uroporphyrinogen decarboxylase.
- VCA1041. Site: AAATGATATTTATTATCATTT at -57 (score 6.2). Genes: VCA1041 (VV20569): Phosphomannomutase.
- VV20568-VV20567-VV20566-VV20565. Site: AAATGATAATAAATATCATTT at -317 (score 6.2). Genes: VV20568: Cytochrome c oxidase polypeptide II (EC 1.9.3.1); VV20567: Cytochrome c oxidase polypeptide I (EC 1.9.3.1); VV20566: Cytochrome oxidase biogenesis protein Cox11-CtaG, copper delivery to Cox1; VV20565: Cytochrome c oxidase polypeptide III (EC 1.9.3.1).

Regulon: Fur regulon
Biological process: Iron homeostasis
Effector: Iron ion, (Fe2+)
Regulator family: FUR
Regulator locus tag: VV1_0175
Regulog: Fur - Vibrionales
